Transcription factor: HOXA9 (homeobox A9)
Species: Homo sapiens
Database: OmniPath curated transcription factor targets

Targets, with the resources that list them (11):
- ARHGEF1 (Rho guanine nucleotide exchange factor 1): CollecTRI, DoRothEA, TRRUST; PMID 17379095
- CDH3 (cadherin 3): CollecTRI, DoRothEA, TRRUST; PMID 25023983
- EPHB4 (EPH receptor B4): CollecTRI, DoRothEA, ExTRI, HTRI, HTRIdb; PMID 14764452
- ID2 (inhibitor of DNA binding 2): CollecTRI, DoRothEA, GEREDB, TRRUST; PMID 20565746
- MYCN (MYCN proto-oncogene, bHLH transcription factor): CollecTRI, DoRothEA, SIGNOR, TRRUST; PMID 21261500
- NFKB1 (nuclear factor kappa B subunit 1): CollecTRI, DoRothEA, TRRUST; PMID 18068911
- PIM1 (Pim-1 proto-oncogene, serine/threonine kinase): CollecTRI, ExTRI, GOA, SIGNOR; PMID 17327400
- RELA (RELA proto-oncogene, NF-kB subunit): CollecTRI, DoRothEA, TRRUST; PMID 18068911
- SELE (selectin E): CollecTRI, DoRothEA, ExTRI, TRRUST; PMID 17452460, 22269951
- SHOX (SHOX homeobox): CollecTRI, DoRothEA, ExTRI, TRRUST; PMID 23028966
- VCAM1 (vascular cell adhesion molecule 1): CollecTRI, DoRothEA, TRRUST; PMID 22269951
